A KEGG ortholog group

Name of this ortholog: periplasmic nitrate reductase NapD
KEGG ortholog K02570
Symbol: napD

## Genes in model organisms
Escherichia coli K-12 MG1655: napD
Pseudomonas aeruginosa PAO1: napD
